cinnamon oil, bark
Homo sapiens, Comparative Toxicogenomics Database, MeSH C510046

Cinnamon oil, bark results in increased expression of mRNA:
- ABCB1, CYP2B6, CYP3A4, NR1I2 (PMID 30071242)

Interactions in context:
- NR1I2 protein affects the reaction [cinnamon oil, bark results in increased expression of CYP3A4 mRNA] (PMID 30071242)
